MNXR179475: RXN-6321

Reaction: (6S)-5-formyl-5,6,7,8-tetrahydrofolate = (6R)-5,10-methenyltetrahydrofolate
Not balanced or not checked.

The same reaction in each source database:
- ModelSEED rxn30866 (RXN-6321; reac_849): 5-10-Methenyltetrahydrofolate = 5-Formyltetrahydrofolate
